Compound: UDP-alpha-D-galactofuranose
KEGG compound C03733
Also called: UDP-alpha-D-galacto-1,4-furanose; UDP-D-galacto-1,4-furanose

[Properties]
  Formula: C15H24N2O17P2
  Exact mass: 566.0550
  Mol weight: 566.30

[Reactions]
  UDP-alpha-D-galactose <=> UDP-alpha-D-galactofuranose (R00505, EC 5.4.99.9)
  UDP-alpha-D-galactofuranose + beta-D-Galactofuranoside <=> UDP + beta-D-Galf-(1->5)-beta-D-galactofuranoside (R13372, EC 2.4.1.398)

[Pathways]
  Galactose metabolism (map00052)
  Amino sugar and nucleotide sugar metabolism (map00520)
  Metabolic pathways (map01100)
  Biosynthesis of nucleotide sugars (map01250)

[Modules]
  UDP-Galf biosynthesis, UDP-Glc => UDP-Galf (M01004)

[Classification]
  Nucleotide sugars [br08020.html] > Monosaccharides vs nucleotides

[Comment]
  Same as: G13125

[Cross-references]
  PubChem: 6496
  ChEBI: 67118
  J-GLOBAL: J794.314H
